DDX18 (DEAD (Asp-Glu-Ala-Asp) box polypeptide 18)
Signalling relations curated in SPIKE. Organism: Homo sapiens.

Upstream: ATR regulates (effect not stated) DDX18 by phosphorylation. Stokes et al (Comb Lab) [Stokes 2007, PMID 18077418]
Interacts with: MTA1 (IP) [PMID 16169070]; CRMP1 (IP) [PMID 16169070]; PATJ (IP) [PMID 16169070]